Complex: Grb7-Elavl1-Tia1 complex
Organism: Mus musculus
Source: CORUM 5.0

Subunits:
- Elavl1
- Grb7
- Tia1